# Cadusafos
KEGG compound C18395

Properties
  Formula: C10H23O2PS2
  Exact mass: 270.0877
  Mol weight: 270.40

Classification
  Pesticides > Pesticides > Insecticides > Organophosphorus insecticides

Cross-references
  CAS: 95465-99-9
  PubChem: 124489069
  ChEBI: 38588
